L-proline degradation

Organism: Homo sapiens
Source: HumanCyc (gene list; steps from MetaCyc)

Steps:
1. an electron-transfer quinone + L-proline [in] => an electron-transfer quinol + H+ [in] + (S)-1-pyrroline-5-carboxylate [in] (EC 1.5.5.2; location: inner membrane (sensu Gram-negative Bacteria))
   enzyme: proline dehydrogenase, encoded by PRODH; cofactors: FAD; located in mitochondrial inner membrane
2. H2O + H+ + (S)-1-pyrroline-5-carboxylate <=> L-glutamate γ-semialdehyde
   no enzyme is linked to this step in the database
3. H2O + L-glutamate γ-semialdehyde + NAD+ => 2 H+ + L-glutamate + NADH (EC 1.2.1.-)
   enzyme: L-glutamate γ-semialdehyde dehydrogenase, encoded by ALDH4A1; inhibited by 4-hydroxybenzaldehyde, 3-hydroxybenzaldehyde, L-glutamate (competitive), tris, iodoacetamide (irreversible), 4-aminobutanoate, NADH (competitive); evidence: experimental, PMID 22516612, 8621661, 3944130. Note: This substrate is in spontaneous equilibrium with its ring form (S)-1-pyrroline-5-carboxylate. The open chain form is thought to be utilized by the enzyme [PMID 22516612] (see H2O + H+ + (S)-1-pyrroline-5-carboxylate <=> L-glutamate γ-semialdehyde). When L-glutamate 5-semialdehyde was used as the assay substrate, the enzyme reaction was essentially irreversible. Straight chain aliphatic aldehydes with chain lengths of C4 (1-butanal) and longer were less active as substrates. L-aspartate 4-semialdehyde was not a substrate. Although the enzyme could use both NAD+ and NADP+, NAD+ was the preferred cofactor. The Km for NAD+ using acetaldehyde as substrate was 15 μM, whereas the Km for NADP+ was 350 μM [PMID 3944130]. A kinetic analysis of the enzyme was performed and a mechanism proposed [PMID 2803253]. Product inhibition by NADH and L-glutamate was demonstrated. Product inhibition studies with NADH gave a competitive pattern versus varied NAD+ concentrations and a non-competitive pattern versus varied L-glutamate 5-semialdehyde concentrations. L-glutamate gave a competitive pattern versus varied L-glutamate 5-semialdehyde concentrations and a non-competitive pattern versus varied NAD+ concentrations [PMID 2803253]. This enzyme catalyzes the NAD+-dependent conversion of L-glutamate 5-semialdehyde to L-glutamate in pathways L-proline degradation I and arginine degradation I (arginase pathway). It also catalyzes the NAD+-dependent conversion of L-4-hydroxyglutamate semialdehyde to erythro-4-hydroxy-L-glutamate in pathway 4-hydroxyproline degradation I. (S)-1-pyrroline-5-carboxylate is in spontaneous equilibrium with its hydrolysis product L-glutamate 5-semialdehyde (see H2O + H+ + (S)-1-pyrroline-5-carboxylate <=> L-glutamate γ-semialdehyde). Likewise, (3R,5S)-3-hydroxy-1-pyrroline-5-carboxylate is in spontaneous equilibrium with its hydrolysis product L-4-hydroxyglutamate semialdehyde (see H2O + H+ + pyrroline-hydroxy-carboxylate <=> L-4-hydroxyglutamate semialdehyde). The enzyme uses the open chain form of both substrates [PMID 22516612]. The enzyme from human liver has been purified and characterized. The native apparent molecular mass was 142 kDa by gel filtration chromatography and the subunit apparent molecular mass was 70.6 kDa by SDS-PAGE, suggesting a homodimer [PMID 3944130]. Two cDNA clones encoding the human pyrroline-5-carboxylate dehydrogenase (P5CDh) were isolated and expressed. Both cloned produced a mRNA molecule of the same size (3.2 kb), and contained the same reading frame. When expressed in a P5CDh-deficient strain of Saccharomyces cerevisiae, both clones conferred P5CDh activity and the ability to grow on proline as a sole nitrogen source [PMID 8621661]. The open reading frames of the clones encoded a 563 amino acid protein that contained a possible mitochondrial leader cleavage site in the N-terminus potentially yielding a processed protein of 539 amino acids. Northern blot analysis showed a human tissue distribution with highest expression in liver, followed by skeletal muscle, kidney, heart, brain, placenta, lung and pancreas. The enzyme is a member of the aldehyde dehydrogenase superfamily [PMID 8621661]. Earlier genetic evidence suggested that this enzyme has both Δ1-pyrroline-5-carboxylate dehydrogenase activity and Δ1-pyrroline-3-hydroxy-5-carboxylate dehydrogenase activity [PMID 500817, 4851275, 9700195]. Both activities are deficient in fibroblasts from patients with type II hyperprolinemia [PMID 500817]. The crystal structure of recombinant human enzyme has been determined at 2.5 Å resolution. The crystal structures of S352L and S352A mutant enzymes were also determined at 2.85 Å and 2.4 Å resolution, resepctively. The S352L mutation is associated with type II hyperprolinemia and it was found to alter the catalytic site, rendering the enzyme inactive. Steady state kinetic assays and NAD+ binding measurements were also performed. The homodimeric structure was confirmed by equilibrium analytical ultracentrifugation and crystal structure analysis. In addition, the crystal structure of the 93% identical mouse enzyme was determined at 1.3 Å resolution [PMID 22516612].

Genes (2): PRODH, ALDH4A1

Identifier: PROUT-PWY
Synonyms: L-proline utilization
Pathway class: L-proline Degradation
Expected taxonomic range: Eukaryota; Archaea; Bacteria
Key reactions: proline dehydrogenase
References: PMID 6305659, 387737, 6358862, 8971722, 7592417, 8645272, 6270100, 6270101, 10715000, 8572700

Summary (from the reference record of this pathway):
L-proline can be catabolized to L-glutamate by the action of two enzymatic activities: EC 1.5.99.8, proline dehydrogenase (PDH) (sometimes referred to as proline oxidase) and EC 1.2.1.88, L-glutamate γ-semialdehyde dehydrogenase (previously known as Δ-pyrroline-5-carboxylate dehydrogenase, or P5CDH).

Whereas in eukaryotes PDH and P5CDH are encoded by two different genes, in most bacteria, including enteric bacteria [PMID 6270100, 6270101], Rhodobacter capsulatus [PMID 7592417], Bradyrhizobium japonicum [PMID 8572700], Photobacterium leiognathi leiognathi [PMID 8645272], Agrobacterium tumefaciens [PMID 8971722], and Sinorhizobium meliloti Rm2011 [PMID 10715000], both steps are catalyzed by a single polypeptide encoded by the putA gene. The enzyme is highly conserved among different microorganisms, but its genetic organization and control of expression are highly divergent [PMID 10715000].

Saccharomyces cerevisiae is able to utilize proline as a sole nitrogen source. L-proline is catabolized within the mitochondrial matrix. Since both enzymes are encoded in the nucleus and synthesized in the cytoplasm, they are imported into the mitochondria before they become active [PMID 387737, 6358862].

L-proline can serve as a total source of carbon and energy or of nitrogen for Escherichia coli. In the two steps (both of which are catalyzed by a product of putA) shown here, proline is converted to L-glutamate, which is further degraded to 2-oxoglutarate, an intermediate of the TCA cycle I (prokaryotic). Curiously, L-glutamate, the product of L-proline degradation, cannot itself serve as a total source of carbon and energy for Escherichia coli because L-glutamate transport supplies exogenous L-glutamate at an inadequate rate.

The pathway is shown here in three steps because L-glutamate-5-semialdehyde is an intermediate between (S)-1-pyrroline-5-carboxylate and L-glutamate. The hydrolysis of (S)-1-pyrroline-5-carboxylate to L-glutamate-5-semialdehyde occurs spontaneously.

In addition to serving as a building block of proteins, L-proline acts as an osmotic protectant. Consistent with this role, high osmolarity inhibits L-proline degradation.
